epsilon-poly-L-lysine biosynthetic gene cluster (FunBGCs FBGC00614)

Organism: Epichloe festucae Fl1
Core enzymes: NRPS-like

Genes, in cluster order
- epls (BBU42014.1): epsilon-poly-L-lysine synthetase Epls

References: PMID 32106587, doi:10.3390/molecules25051032